Aggresome
Organism: Homo sapiens
Source: HPA subcellular, additional location

Members (12):
C1orf53, CBLC, CHCHD7, DVL2, EDEM1, FGR, FNDC11, HEY2, IFTAP, IRS2, KLHL15, STRADB